Reaction: (2Z,4E)-5-amino-2-formylhexa-2,4-dienedioate (MNXM171841) + 2 H(+) (MNXM1) = isocinchomeronic acid (MNXM57875) + H2O (WATER)
Mass and charge balanced.
Compounds:
- (2Z,4E)-5-amino-2-formylhexa-2,4-dienedioate (MNXM171841; metacycM:CPD-14131), C7H5NO5, charge -2, SMILES N/C(=C/C=C(/C=O)C(=O)[O-])C(=O)[O-]
- H(+) (MNXM1; mnx:PROTON), H, charge 1, SMILES [H+]
- isocinchomeronic acid (MNXM57875; chebi:46865), C7H5NO4, charge 0, SMILES O=C(O)C1=CC=C(C(=O)O)N=C1
- H2O (WATER; mnx:WATER), H2O, charge 0, SMILES [H]O[H]

The same reaction in each source database:
- ModelSEED: 2-amino-5-carboxymuconate-6-semialdehyde = H2O + H+ + 2,5-pyridinedicarboxylate

Names: 2,5-pyridinedicarboxylate synthase; RXN-13143.c

Source identifiers: ModelSEED rxn23416
MetaNetX MNXR176603
